An enzyme

Reaction
- ent-8alpha-hydroxylabd-13-en-15-yl diphosphate = ent-13-epi-manoyl oxide + diphosphate

Reactions in KEGG
- ent-8alpha-Hydroxylabd-13-en-15-yl diphosphate <=> ent-13-epi-Manoyl oxide + Diphosphate (R11851)

Substrates
- ent-8alpha-hydroxylabd-13-en-15-yl diphosphate

Products
- ent-13-epi-manoyl oxide; diphosphate

Pathways
- Diterpenoid biosynthesis (map00904)
- Biosynthesis of secondary metabolites (map01110)

This enzyme is ent-13-epi-manoyl oxide synthase.
EC 4.2.3.186
Class: Lyases > Carbon-oxygen lyases > Acting on phosphates
Systematic name: ent-8alpha-hydroxylabd-13-en-15-yl-diphosphate diphosphate-lyase (cyclizing, ent-13-epi-manoyl-oxide-forming)
Also called: SmKSL2; ent-LDPP synthase

Comment
- Isolated from the plant Salvia miltiorrhiza (red sage).

Orthologs
- ent-13-epi-manoyl oxide synthase (KSL2, K22947)

History
- EC 4.2.3.186 created 2017

References
- Cui G et al. Functional Divergence of Diterpene Syntheses in the Medicinal Plant Salvia miltiorrhiza. Plant Physiol 169:1607-18 (2015) PMID:26077765
